L-histidine degradation into L-glutamate in Brucella canis (strain ATCC 23365 / NCTC 10854 / RM-666)

Class: Amino-acid degradation

Sub-pathway: N-formimidoyl-L-glutamate from L-histidine
Step 1 of 3: Histidine ammonia-lyase, gene hutH (BCAN_B0950), UniProt A9MCL0, EC 4.3.1.3
  L-histidine = trans-urocanate + NH4(+) [RHEA:21232]
  Location: Cytoplasm
  Evidence for the pathway: by sequence model
Step 2 of 3: Urocanate hydratase, gene hutU (BCAN_B0952), UniProt A9MCL2, EC 4.2.1.49
  4-imidazolone-5-propanoate = trans-urocanate + H2O [RHEA:13101]
  Cofactors: NAD(+)
  Location: Cytoplasm
  Function: Catalyzes the conversion of urocanate to 4-imidazolone-5-propionate.
  Evidence for the pathway: by sequence model
